Organism: Neisseria meningitidis serogroup C (strain 8013)

Sub-pathway: L-histidine from 5-phospho-alpha-D-ribose 1-diphosphate
Step 8 of 9: Histidinol-phosphatase, gene NMV_1317, UniProt P0DV34, EC 3.1.3.15
  L-histidinol phosphate + H2O => L-histidinol + phosphate [RHEA:14465] PMID:33139723
  Cofactors: Mg(2+)
  Evidence for the pathway: curator inference (PMID:33139723)

Pathway: L-histidine biosynthesis (amino-acid biosynthesis) in Neisseria meningitidis serogroup C (strain 8013).
